Ligand: CBS-3595
Type: synthetic organic

Targets:
mitogen-activated protein kinase 14 [MAPK14] (inhibitor, inhibition; pIC50 6.3; human; PMID 28613871)
phosphodiesterase 4B [PDE4B] (inhibitor, inhibition; pIC50 5.7; human; PMID 28613871)
phosphodiesterase 4D [PDE4D] (inhibitor, inhibition; pIC50 6.1; human; PMID 28613871)